Pathway figure: R-loop regulation and its role in inflammatory signaling in BRCA-deficient tumorigenesis
Paper: R-loops: a key driver of inflammatory responses in cancer. Seo Yun Lee, et al. Exp Mol Med. 2025 Jul;57(7). PMC12322051, F4
Possible Homo sapiens genes, matched automatically to the figure's text: SETX, BRCA1, SAMHD1, CGAS

Caption: a Mechanisms of R-loop regulation and inflammatory signaling. SAMHD1 plays a critical role in maintaining genomic stability by regulating cellular dNTP pools and preventing R-loop formation. When SAMHD1 is deficient, the imbalance in dNTP levels impairs proper DNA replication and repair, leading to increased collisions between replication and transcription machinery, which promotes R-loop formation and accumulation. BRCA1 also functions as a key regulator of R-loop homeostasis by facilitating the recruitment of RNA processing factors and by interacting with SETX. In BRCA1-deficient cells, impaired R-loop resolution results in persistent R-loop structures and genome instability. These accumulated R-loops promote the release of cytosolic RNA–DNA hybrids, triggering cGAS–STING pathway activation, which induces type I IFN production and IRF-mediated inflammatory signaling. b R-loop accumulation in breast cancer development. In normal development, the BRCA1–SETX complex promotes the differentiation of luminal progenitors into mature luminal cells. Loss of BRCA1 function leads to R-loop accumulation in luminal progenitors, blocking normal differentiation and promoting the development of basal-like tumors
